YNCN0008C (SGD:S000006544)
Organism: Saccharomyces cerevisiae S288C
Type: Gene Ontology causal activity model

Annotated activities:
- YNCN0008C acts in translational elongation [curator inference: PMID 9023104]
- YNCN0008C has triplet codon-amino acid adaptor activity [match to sequence model: PMID 9023104]
Other statements:
- YNCN0008C (located in cytosol) [curator inference: PMID 9023104]